EGFR/mTOR signaling pathways that regulate FOXM1 are involved in Beta-cell proliferation
FOXM1: Functional Roles of FOXM1 in Non-Malignant Diseases. Zhenwang Zhang, et al. Biomolecules. 2023 May;13(5). PMC10216727, F6

EGFR/mTOR signaling pathways that regulate FOXM1 are involved in β-cell proliferation. PI3K/mTOR and/or EGFR signaling pathways regulate or maintain FOXM1 protein levels, being involved in biological processes such as cell proliferation

Candidate Homo sapiens genes, from OCR of the figure and alias matching: EGFR, MTOR, FOXM1
